MNXR172008: reaction in the MetaNetX namespace

Reaction: apelin-17 (MNXM1094952) + H2O (WATER) = apelin-16 (MNXM1094953) + L-phenylalanine (MNXM741664)
Mass and charge balanced.
Compounds:
- apelin-17 (MNXM1094952; chebi:147421), C96H162N34O20S, charge 6, SMILES CSCC[C@H](NC(=O)[C@@H]1CCCN1C(=O)CNC(=O)[C@H](CCCC[NH3+])NC(=O)[C@H](CC1=CNC=N1)NC(=O)[C@H](CO)NC(=O)[C@H](CC(C)C)NC(=O)[C@H](CCCNC(N)=[NH2+])NC(=O)[C@@H]1CCCN1C(=O)[C@H](CCCNC(N)=[NH2+])NC(=O)[C@H](CCC(N)=O)NC(=O)[C@H](CCCNC(N)=[NH2+])NC(=O)[C@H](CCCNC(N)=[NH2+])NC(=O)[C@H](CC1=CC=CC=C1)NC(=O)[C@@H]([NH3+])CCCC[NH3+])C(=O)N1CCC[C@H]1C(=O)N[C@@H](CC1=CC=CC=C1)C(=O)[O-]
- H2O (WATER; mnx:WATER), H2O, charge 0, SMILES [H]O[H]
- apelin-16 (MNXM1094953; chebi:147422), C87H153N33O19S, charge 6, SMILES CSCC[C@H](NC(=O)[C@@H]1CCCN1C(=O)CNC(=O)[C@H](CCCC[NH3+])NC(=O)[C@H](CC1=CNC=N1)NC(=O)[C@H](CO)NC(=O)[C@H](CC(C)C)NC(=O)[C@H](CCCNC(N)=[NH2+])NC(=O)[C@@H]1CCCN1C(=O)[C@H](CCCNC(N)=[NH2+])NC(=O)[C@H](CCC(N)=O)NC(=O)[C@H](CCCNC(N)=[NH2+])NC(=O)[C@H](CCCNC(N)=[NH2+])NC(=O)[C@H](CC1=CC=CC=C1)NC(=O)[C@@H]([NH3+])CCCC[NH3+])C(=O)N1CCC[C@H]1C(=O)[O-]
- L-phenylalanine (MNXM741664; chebi:58095), C9H11NO2, charge 0, SMILES [NH3+][C@@H](CC1=CC=CC=C1)C(=O)[O-]

The same reaction in each source database:
- Rhea 63608: apelin-17 + H2O = apelin-16 + L-phenylalanine
